Candidate Homo sapiens genes, from OCR of the figure and alias matching: APC, SOD1, SOD2, TGFB1, CD4, PDCD4, MTOR

Caption: B7-H3 increases ROS and HIF-1α through B7-H3-induced Nrf2 suppression, SOD1, SOD2, and PRX3 reduction, thus promote aerobic glycolysis in cancer cells, leading to tumor growth. Human cancer immunotherapy strategies targeting B7-H3 including blockade of B7-H3 with blocking monoclonal antibodies (mAbs); B7-H3 specific antibody-dependent cell-mediated cytotoxicity (ADCC); CD3/B7-H3 bispecific antibodies; Small molecule inhibitors; Engineered chimeric antigen receptor (CAR) T cells; combination with other therapies. In T cells, OX40 engagement by OX40L forms a signaling complex with a number of established pro-inflammatory mediators, including AKT, PI3K, NFkB, ERK. Through the PI3K/AKT signaling pathway, the downstream signatures were activated, such as NFkB activation, IL-2 production, mTOR activation, BcLXL activation. As a result, NFkB activation stimulates the expression of chemokines and cytokines, including IL-10. Interestingly, the activation of TGFB1 receptor could simultaneously suppress the maturation of miR-21 and enhance PDCD4 levels. Consequently, the translation of the anti-inflammatory cytokine IL-10 is inhibited. In RCC cells, the TGFBI could participate in the adhesion, migration, and invasion, depending on the inactivation of VHL.
Paper: The Role of CD276 in Cancers. Shengzhuo Liu, et al. Front Oncol. 2021;11:654684. PMC8032984, Figure 2
Pathway figure: B7-H3 increases ROS and HIF-1A through B7-H3-induced Nrf2 suppression, SOD1, SOD2, and PRX3 reduction, thus promote aerobic glycolysis in cancer cells, leading to tumor growth
